bier2 (SBML model, repository ICB-DCM/solverstudy)

Compartments: compartment (size 1) GO:0005623

Species
- Glucose_1: symbol G1; initial 6.6; KEGG C00293; CHEBI:17234
- Glucose_2: symbol G2; initial 10.3; KEGG C00293; CHEBI:17234
- ATP_1: symbol T1; initial 7.6; KEGG C00002; CHEBI:15422
- ATP_2: symbol T2; initial 0.41; KEGG C00002; CHEBI:15422

Reactions
1. vG1toT1: Glucose_1 <=> 2 ATP_1
   rate = k1 * G1 * T1
2. vG2toT2: Glucose_2 <=> 2 ATP_2
   rate = k1 * G2 * T2
3. vIn: (nothing) => Glucose_1 + Glucose_2
   rate = V_in
4. vOut1T1: ATP_1 => (nothing)
   rate = kp * T1 / (km + T1)
5. vOut1T2: ATP_2 => (nothing)
   rate = kp * T2 / (km + T2)
6. vT2toT1: ATP_2 <=> ATP_1
   rate = epsilon * (T2 - T1)

Rules and equations
- Tsum = T2 + T1
- Tdiff = T2 - T1

Parameters
V_in = 0.36; epsilon = 0.01; k1 = 0.02; km = 13; kp = 6